Porphobilinogen deaminase (hemC, PA5260); also called PBG, Hydroxymethylbilane synthase, HMBS, Pre-uroporphyrinogen synthase

Organism: Pseudomonas aeruginosa PAO1
General function: Involved in hydroxymethylbilane synthase activity
Specific function: Tetrapolymerization of the monopyrrole PBG into the hydroxymethylbilane pre-uroporphyrinogen in several discrete steps

Metabolites:
Ammonia; Ammonium; Hydroxymethylbilane; Porphobilinogen; Water

Gene Ontology:
Function: catalytic activity; hydroxymethylbilane synthase activity; transferase activity; transferase activity, transferring alkyl or aryl (other than methyl) groups
Process: biosynthetic process; cellular biosynthetic process; heterocycle biosynthetic process; macromolecule metabolic process; macromolecule modification; metabolic process; peptidyl-pyrromethane cofactor linkage; post-translational protein modification; protein modification process; protein-cofactor linkage; tetrapyrrole biosynthetic process